# Davalintide
KEGG drug group DG01352

Members
* D09600  Davalintide (USAN/INN)
* D09601  Davalintide acetate (USAN)
